# Maltose 6'-phosphate
KEGG glycan G10519
Also called: (Glc)2 (P)1

[Properties]
* Mass: 422.3
* Composition: (Glc)2 (P)1

[Reactions]
* H2O + Maltose 6'-phosphate <=> D-Glucose + D-Glucose 6-phosphate (R06115, EC 3.2.1.122)
* Protein N(pi)-phospho-L-histidine + Maltose <=> Protein histidine + Maltose 6'-phosphate (R06236, EC 2.7.1.208)

[Comment]
* Same as: C02995

[Cross-references]
* GlyTouCan: G94797AL
* JCGGDB: JCGG-STR015378
